MNXR153883: 2-Hydroxyphenylacetate Proton Symport, Cytosol

Reaction: PMF [side 1] + (2-hydroxyphenyl)acetate [side 1] = PMF [side 2] + (2-hydroxyphenyl)acetate [side 2]
Mass and charge balanced. Transport between compartments.
Compounds:
- PMF (MNXM01; mnx:PMF), H, charge 1, SMILES [H+]
- (2-hydroxyphenyl)acetate (MNXM2160; chebi:62423), C8H7O3, charge -1, SMILES O=C([O-])CC1=CC=CC=C1O

The same reaction in each source database:
- BiGG 2HYOXPLCte (2-Hydroxyphenylacetate Proton Symport, Cytosol): H+ [extracellular] + 2-Hydroxyphenylacetate [extracellular] = H+ [cytosol] + 2-Hydroxyphenylacetate [cytosol]
- VMH 2HYOXPLACt2r: h [extracellular] + 2-Hydroxyphenylacetate [extracellular] => h [cytosol] + 2-Hydroxyphenylacetate [cytosol]
- VMH 2HYOXPLACt2rpp: h [periplasm] + 2-Hydroxyphenylacetate [periplasm] => h [cytosol] + 2-Hydroxyphenylacetate [cytosol]
- VMH 2HYOXPLCte: h [cytosol] + 2-Hydroxyphenylacetate [cytosol] => h [extracellular] + 2-Hydroxyphenylacetate [extracellular]
